Enzyme: CDC7 (cell division cycle 7)
Species: Homo sapiens
Database: iPTMnet

Substrates (phosphorylation sites) (4):
- MCM2 (minichromosome maintenance complex component 2): S108 (SIGNOR); S139 (SIGNOR); S13 (SIGNOR); S27 (SIGNOR); S40 (SIGNOR); S41 (SIGNOR); S53 (SIGNOR); S5 (SIGNOR); S40 (UniProt); S53 (UniProt); PMID 19647517, 16446360, 16899510, 17062569
- MCM4 (minichromosome maintenance complex component 4): S6 (UniProt); PMID 27401717
- PSIP1 (PC4 and SRSF1 interacting protein 1): S206 (SIGNOR); PMID 7231784
- RAD18 (RAD18 E3 ubiquitin protein ligase): S434 (SIGNOR); PMID 21098111
